Heme A biosynthesis in Methylobacterium radiotolerans (strain ATCC 27329 / DSM 1819 / JCM 2831 / NBRC 15690 / NCIMB 10815 / 0-1)

Class: Porphyrin-containing compound metabolism

Sub-pathway: heme A from heme O
Step 1 of 1: Heme A synthase, gene ctaA (Mrad2831_2709), UniProt B1M282, EC 1.17.99.9
  Fe(II)-heme o + 2 A + H2O => Fe(II)-heme a + 2 AH2 [RHEA:63388]
  Cofactors: heme b
  Location: Cell membrane; Multi-pass membrane protein
  Function: Catalyzes the conversion of heme O to heme A by two successive hydroxylations of the methyl group at C8. The first hydroxylation forms heme I, the second hydroxylation results in an unstable dihydroxymethyl group, which spontaneously dehydrates, resulting in the formyl group of heme A.
  Evidence for the pathway: by sequence model
